# ArgR regulon

Organism: Lactobacillus brevis ATCC 367
Source: RegPrecise 3
Regulator type: Transcription factor
Regulation mode: repressor, activator
Size: 2 genes in 1 operons
Method: comparative genomics reconstruction; positions are relative to the first gene's start codon

Regulated operons:
Operon artPQ-artM
  Sites: AATGTATAAATTTTTATA at -161 (score 4.6); AGTGTATAAAAATAGATA at -96 (score 4.9)
  artPQ (LVIS_1200): Arginine ABC transporter, substrate-binding and permease protein
  artM (LVIS_1201): Arginine ABC transporter, ATP-binding protein

Biological process: Arginine degradation; Arginine biosynthesis
Effector: Arginine
Regulator family: ArgR
Regulator locus tag: LVIS_1490, LVIS_0973
Regulog: ArgR - Lactobacillaceae
